(Glc)2 (LRha)3
KEGG glycan G07036

## Properties
Mass: 780.7
Composition: (Glc)2 (LRha)3

## Cross-references
CCSD
GlyTouCan: G77624PT
JCGGDB: JCGG-STR012898
